Sphingolipid biosynthetic pathway and metabolism
Sphingolipids, Lipotoxic Cardiomyopathy, and Cardiac Failure. Tae-Sik Park, et al. Heart Fail Clin. ;8(4):633-641. PMC4548923, F1

Sphingolipid biosynthetic pathway and metabolism. CDase, ceramidase; Cer, ceramide; CoA, coenzyme A; GlucCer, glucosylceramide; SM, sphingomyelin; SMase, sphingomyelinase; Sphk, sphingosine kinase; SPT, serine palmitoyltransferase.
